PI3K/Akt Pathway: The Indestructible Role of a Vintage Target as a Support to the Most Recent Immunotherapeutic Approaches
PI3K/Akt Pathway: The Indestructible Role of a Vintage Target as a Support to the Most Recent Immunotherapeutic Approaches. Matteo Caforio, et al. Cancers (Basel). 2021 Aug;13(16):4040. PMC8392360, F1

PI3K/Akt activation in cancer cells and its role in different kind of immune cells. PI3K is activated by growth factor receptors and, through the phosphorylation of PIP2 in PIP3, activates AKT that, in turn, activates mTOR. The effects of this activation involve survival, proliferation, and cell differentiation. Description of the effect of PI3K/Akt pathway activation in the main compartment of the immune system (Created with BioRender.com: agreement number RH22NUG37V).

Text mining of the figure suggests these Homo sapiens genes: MTOR, IFNG, PTEN
